7-methylguanosine-5'-monophosphate
Homo sapiens, Comparative Toxicogenomics Database, MeSH C011925

Interactions in context:
- 7-methylguanosine-5'-monophosphate inhibits the reaction [7-methylguanosine 5'-diphosphate analog binds to EIF4E protein] (PMID 27592390)
- 7-methylguanosine-5'-monophosphate inhibits the reaction [RNA Caps binds to EIF4E protein] (PMID 27592390)
